A human gene variant entry

Variations:
  mutations; OmimVar: 300688

Networks:
  Epigenetic regulation by Polycomb complexes (nt06523)

Diseases:
  Shukla-Vernon syndrome (H02622)

This variant is BCORL1 mutation.
KEGG variant 63035v1, Homo sapiens
Type: Loss of function
Gene: BCORL1  BCL6 corepressor like 1

References:
  Shukla A et al. Variants in the transcriptional corepressor BCORL1 are associated with an X-linked disorder of intellectual disability, dysmorphic features, and behavioral  abnormalities. Am J Med Genet A 179:870-874 (2019) doi:10.1002/ajmg.a.61118
